Dihydroorotase (gene PYRC, UniProt Q18C47, HMDBP12451); also called DHOase

Organism: Clostridioides difficile 630
EC: 3.5.2.3
Specific function: Catalyzes the reversible cyclization of carbamoyl aspartate to dihydroorotate.
Domains: Amidohydro_1 (PF01979)

Pathways:
Biosynthesis of cofactors (map01240); Pyrimidine metabolism (map00240); UMP biosynthesis via de novo pathway

Associated metabolites:
Carbamoyl

Gene Ontology:
Biological process: 'de novo' UMP biosynthetic process
Molecular function: zinc ion binding; dihydroorotase activity

References:
PMID 16804543